DIO2 (iodothyronine deiodinase 2)
Homo sapiens, CollecTRI2

Regulator class: other regulator or complex
Content: signed links from curated resources and from text mining of abstracts (ExTRI2); counts in brackets are statements of an increase or a decrease

Activated targets (1):
- MYOD1 (myogenic differentiation 1): SIGNOR (2 up, 0 down); PMID 20978344
